Text mining of the figure suggests these Homo sapiens genes: NLK, APC, SMAD4, SMAD3, CER1, LEP, SKP1, SIAH1, CUL1, RBX1, STOM, ROCK2, DAAM1, RHOA

Caption: Transcripts regulating the Wnt signaling pathway are putatively affected by up-regulated miRNAs expression in the PCOS patients when compared with control. Red boxes represent transcripts affected by only one miRNAs, whereas blue boxes indicate transcript affected by several miRNAs. White boxes indicate genes belonging to the Wnt-signaling pathways that showed no differential expression between the two groups. The diagram is based on the Wnt signaling pathway in the kyoto encyclopedia of genes and genomes pathway database.
Paper: Altered microRNAs expression profiling in cumulus cells from patients with polycystic ovary syndrome. Suying Liu, et al. J Transl Med. 2015;13:238. PMC4508762, Figure 3
Pathway figure: Transcripts regulating the Wnt signaling pathway are putatively affected by up-regulated miRNAs expression in the PCOS patients when compared with control
